Sertindole Predicted Metabolism Pathway (SMP0174677, PW176355)

Organism: Homo sapiens
Category: Metabolic

Proteins:
Cytochrome P450 3A4 (CYP3A4, P08684)

Compounds and other labels in the diagram:
Liver; Sertindole

Description:
Metabolites of sildenafil are predicted with biotransformer.

References:
PMID 35536252, PMID 11181494, PMID 3460094, PMID 3267210